NOX1: innate immunity interactions
Curated in InnateDB. Organism: Homo sapiens.

NOXA1 interacts with NOX1 (physical association). affinity chromatography technology, PMID 20110267
RELA interacts with NOX1 (physical association; NOX1 dna). chromatin immunoprecipitation assay, smooth muscle cell, aorta thoracica smooth muscle, PMID 20457132